Type: small molecule
Organism: Homo sapiens

Targets:
1. [this small molecule] up-regulates the quantity of cortisol (small molecule) as its precursor. PMID 9814482

Regulator: 11-deoxycortisol
Identifier: CHEBI:28324